Relations of Homo sapiens PFAS in HumanCyc, through Pathway Commons
Pathway Commons derived these pairs by rule from the database's reactions. Any PMIDs belong to those reactions, and may not test the pair.

PFAS catalyses a step that follows the step catalysed by GLUL [PMID 8110788, 8551033, 9359847, 16267323, 18005987, 18388293]; SLC38A1 [PMID 8110788, 10891391]; SLC38A5 [PMID 8110788]; SLC3A2 [PMID 8110788]; SLC7A6 [PMID 8110788].
PFAS catalyses a step that precedes the step catalysed by ABAT [PMID 8110788]; EARS2 [PMID 8110788]; EPRS1 [PMID 8110788, 8188258, 18388293]; FPGS [PMID 1409616, 8110788, 8662720, 18388293]; GAD1 [PMID 8110788, 10673368, 14691540, 16759710, 17767149, 18388293]; GAD2 [PMID 8110788, 10673368, 14691540, 16759710, 17767149, 18388293]; GCLC [PMID 7826375, 8110788, 9675072, 10515893, 10733484, 12663448 and 2 more]; GCLM [PMID 7826375, 8110788, 9675072, 10515893, 10733484, 12663448 and 2 more]; GLUL [PMID 8110788, 8551033, 9359847, 16267323, 18005987, 18388293 and 1 more]; GOT1 [PMID 7460273, 8110788, 27827456]; GOT1L1 [PMID 8110788]; GPT [PMID 1931970, 8110788, 9119391, 11863375, 18388293]; GPT2 [PMID 8110788, 11863375]; NAGS [PMID 7126172, 8110788]; PSAT1 [PMID 8110788, 12633500, 18388293]; RIMKLA [PMID 8110788, 18388293, 20657015, 21454531, 21644997]; SLC17A6 [PMID 8110788, 8632143, 11698620, 12151341, 18388293]; SLC17A7 [PMID 8110788, 8632143, 11001057, 11698620, 12151341, 18215623 and 1 more]; SLC17A8 [PMID 8110788, 8632143, 11698620, 12151341, 18388293, 18674745]; SLC3A2 [PMID 7358676, 8110788, 11417227, 15151999, 18388293]; SLC7A11 [PMID 7358676, 8110788, 11417227, 15151999, 18388293].